phosphoribosyl-ATP diphosphatase
EC 3.6.1.31
Class: Hydrolases > Acting on acid anhydrides > In phosphorus-containing anhydrides
Systematic name: 1-(5-phospho-beta-D-ribosyl)-ATP diphosphohydrolase
Also called: phosphoribosyl-ATP pyrophosphatase; phosphoribosyladenosine triphosphate pyrophosphatase; 1-(5-phosphoribosyl)-ATP diphosphohydrolase

[Reaction]
  1-(5-phospho-beta-D-ribosyl)-ATP + H2O = 1-(5-phospho-beta-D-ribosyl)-AMP + diphosphate

[Reactions in KEGG]
  1-(5-Phospho-D-ribosyl)-ATP + H2O <=> Phosphoribosyl-AMP + Diphosphate (R04035)

[Substrates]
  1-(5-phospho-beta-D-ribosyl)-ATP; H2O

[Products]
  1-(5-phospho-beta-D-ribosyl)-AMP; diphosphate

[Pathways]
  Histidine metabolism (map00340)
  Metabolic pathways (map01100)
  Biosynthesis of secondary metabolites (map01110)

[Comment]
  The Neurospora crassa enzyme also catalyses the reactions of EC 1.1.1.23 (histidinol dehydrogenase) and EC 3.5.4.19 (phosphoribosyl-AMP cyclohydrolase).

[Orthologs]
  phosphoribosyl-ATP pyrophosphohydrolase (hisE, K01523)
  phosphoribosyl-AMP cyclohydrolase / phosphoribosyl-ATP pyrophosphohydrolase (hisIE, K11755): Arabidopsis AT-IE; E. coli hisI
  phosphoribosyl-ATP pyrophosphohydrolase / phosphoribosyl-AMP cyclohydrolase / histidinol dehydrogenase (HIS4, K14152): budding yeast HIS4

[History]
  EC 3.6.1.31 created 1981

[References]
  SMITH DW and AMES BN. PHOSPHORIBOSYLADENOSINE MONOPHOSPHATE, AN INTERMEDIATE IN HISTIDINE BIOSYNTHESIS. J Biol Chem 240:3056-63 (1965) PMID:14342333
